Nucleotide Salvage Pathway in Saccharomyces cerevisiae
Subsystem of Szappanos2011_GeneticInteractionNetwork_YeastMetabolism (BioModels MODEL1107190000), a genome-scale metabolic model of Saccharomyces cerevisiae. It holds 83 reactions and 30 genes.

reaction | equation | compartment | EC | gene rule | PMID
adenylate kinase | AMP + ATP ⇌ 2 ADP | cytosol | 2.7.4.3 | ADK1 [YDR226W] | -
adenylate kinase mitochondrial | AMP + ATP ⇌ 2 ADP | mitochondria | 2.7.4.3 | ADK2 [YER170W] | -
adentylate kinase GTP | AMP + GTP ⇌ ADP + GDP | cytosol | 2.7.4.10, 2.7.4.4 | ADK1 [YDR226W] | -
adentylate kinase GTP | AMP + GTP ⇌ ADP + GDP | mitochondria | 2.7.4.10, 2.7.4.4 | ADK2 [YER170W] | -
adentylate kinase ITP mitochondrial | AMP + ITP ⇌ ADP + IDP | mitochondria | 2.7.4.3 | ADK2 [YER170W] | -
AMP nucleosidase | AMP + H2O → Adenine + alpha D Ribose 5 phosphate | cytosol | 3.2.2.4 | AMD1 [YML035C] or YBR284W or YJL070C | -
adenine deaminase | Adenine + H + H2O → Hypoxanthine + Ammonium | cytosol | 3.5.4.2 | AAH1 [YNL141W] | -
hypoxanthine phosphoribosyltransferase Hypoxanthine | Hypoxanthine + 5 Phospho alpha D ribose 1 diphosphate → IMP + Diphosphate | cytosol | 2.4.2.8 | HPT1 [YDR399W] | -
5 nucleotidase IMP | H2O + IMP → Inosine + Phosphate | cytosol | 3.1.3.5 | ISN1 [YOR155C] | -
insosine kinase | ATP + Inosine → ADP + H + IMP | cytosol | 2.7.1.73 | - | -
purine nucleoside phosphorylase Inosine | Inosine + Phosphate ⇌ Hypoxanthine + alpha D Ribose 1 phosphate | cytosol | 2.4.2.1 | PNP1 [YLR209C] | -
purine nucleoside phosphorylase Deoxyinosine | Deoxyinosine + Phosphate ⇌ 2 Deoxy D ribose 1 phosphate + Hypoxanthine | cytosol | 2.4.2.1 | PNP1 [YLR209C] | -
purine nucleoside phosphorylase Deoxyadenosine | Deoxyadenosine + Phosphate ⇌ 2 Deoxy D ribose 1 phosphate + Adenine | cytosol | 2.4.2.1 | PNP1 [YLR209C] | -
purine nucleoside phosphorylase Deoxyguanosine | Deoxyguanosine + Phosphate ⇌ 2 Deoxy D ribose 1 phosphate + Guanine | cytosol | 2.4.2.1 | PNP1 [YLR209C] | -
guanine deaminase | Guanine + H + H2O → Ammonium + Xanthine | cytosol | 3.5.4.3 | GUD1 [YDL238C] | -
purine nucleoside phosphorylase Xanthosine | Phosphate + Xanthosine ⇌ alpha D Ribose 1 phosphate + Xanthine | cytosol | 2.4.2.1 | PNP1 [YLR209C] | -
purine nucleoside phosphorylase Adenosine | Adenosine + Phosphate ⇌ Adenine + alpha D Ribose 1 phosphate | cytosol | 2.4.2.1 | PNP1 [YLR209C] | -
adenine phosphoribosyltransferase | Adenine + 5 Phospho alpha D ribose 1 diphosphate → AMP + Diphosphate | cytosol | 2.4.2.7 | APT1 [YML022W] or APT2 [YDR441C] | -
purine nucleoside phosphorylase Guanosine | Guanosine + Phosphate ⇌ Guanine + alpha D Ribose 1 phosphate | cytosol | 2.4.2.1 | PNP1 [YLR209C] | -
guanine phosphoribosyltransferase | Guanine + 5 Phospho alpha D ribose 1 diphosphate → GMP + Diphosphate | cytosol | 2.4.2.8 | HPT1 [YDR399W] | -
5 nucleotidase GMP | GMP + H2O → Guanosine + Phosphate | cytosol | 3.1.3.5 | - | -
gnnuc | Guanosine + H2O → Guanine + D Ribose | cytosol | 3.2.2.1, 3.2.2.8 | URH1 [YDR400W] | -
guanosine kinase | ATP + Guanosine → ADP + GMP + H | cytosol | 2.7.1.73 | - | -
pyrimidine nucleoside phosphorylase uracil | Phosphate + Uridine ⇌ alpha D Ribose 1 phosphate + Uracil | cytosol | 2.4.2.2 | - | -
xanthine phosphoribosyltransferase | 5 Phospho alpha D ribose 1 diphosphate + Xanthine → Diphosphate + Xanthosine 5 phosphate | cytosol | 2.4.2.22 | XPT1 [YJR133W] | -
5 nucleotidase XMP | H2O + Xanthosine 5 phosphate → Phosphate + Xanthosine | cytosol | 3.1.3.5 | - | -
ATP diphosphohydrolase | ATP + 2 H2O → AMP + 2 H + 2 Phosphate | cytosol | 3.6.1.5 | YND1 [YER005W] | -
ATP maintenance requirement | ATP + H2O → ADP + H + Phosphate | cytosol | 3.6.1.15, 3.6.1.3, 3.6.1.5 | - | -
CMP nucleosidase | CMP + H2O → Cytosine + alpha D Ribose 5 phosphate | cytosol | 3.2.2.10 | - | -
cytidylate kinase CMP | ATP + CMP ⇌ ADP + CDP | cytosol | 2.7.4.14 | - | -
nucleoside diphosphate kinase ATPCDP | ATP + CDP ⇌ ADP + CTP | cytosol | 2.7.4.6 | YNK1 [YKL067W] | -
ribonucleoside triphosphate reductase CTP | CTP + Reduced thioredoxin → dCTP + H2O + Oxidized thioredoxin | cytosol | 1.17.4.2 | TRX2 [YGR209C] or TRX1 [YLR043C] | -
dCTP deaminase | dCTP + H + H2O → dUTP + Ammonium | cytosol | 3.5.4.13 | DCD1 [YHR144C] | -
nucleoside diphosphate kinase ATPdUDP | ATP + dUDP ⇌ ADP + dUTP | cytosol | 2.7.4.6 | YNK1 [YKL067W] | -
nucleoside diphosphate kinase ATPdCDP | ATP + dCDP ⇌ ADP + dCTP | cytosol | 2.7.4.6 | YNK1 [YKL067W] | -
ribonucleoside diphosphate reductase CDP | CDP + Reduced thioredoxin → dCDP + H2O + Oxidized thioredoxin | cytosol | 1.17.4.1 | ((RNR1 [YER070W] and RNR2 [YJL026W]) and TRX1 [YLR043C]) or ((RNR1 [YER070W] and RNR2 [YJL026W]) and TRX2 [YGR209C]) | -
cytidylate kinase dCMP | ATP + dCMP ⇌ ADP + dCDP | cytosol | 2.7.4.14 | - | -
deoxyadenylate kinase | ATP + dAMP ⇌ ADP + dADP | cytosol | 2.7.4.11 | - | -
nucleoside diphosphate kinase ATPdADP | ATP + dADP ⇌ ADP + dATP | cytosol | 2.7.4.6 | YNK1 [YKL067W] | -
dTMP kinase | ATP + dTMP ⇌ ADP + dTDP | cytosol | 2.7.4.9 | CDC8 [YJR057W] | -
nucleoside diphosphate kinase ATPdTDP | ATP + dTDP ⇌ ADP + dTTP | cytosol | 2.7.4.6 | YNK1 [YKL067W] | -
GTP diphosphohydrolase | GTP + 2 H2O → GMP + 2 H + 2 Phosphate | cytosol | 3.6.1.5 | YND1 [YER005W] | -
nucleoside diphosphatase ADP | ADP + H2O → AMP + H + Phosphate | cytosol | 3.6.1.6 | YND1 [YER005W] | -
nucleoside diphosphatase GDP | GDP + H2O → GMP + H + Phosphate | cytosol | 3.6.1.6 | YND1 [YER005W] | -
nucleoside diphosphatase GDP Golgi | GDP + H2O → GMP + H + Phosphate | Golgi_Apparatus | 3.6.1.6 | GDA1 [YEL042W] | -
nucleoside diphosphatase UDP | H2O + UDP → H + Phosphate + UMP | cytosol | 3.6.1.6 | YND1 [YER005W] | -
5 nucleotidase UMP | H2O + UMP → Phosphate + Uridine | cytosol | 3.1.3.5 | SDT1 [YGL224C] | -
UMP kinase | ATP + UMP ⇌ ADP + UDP | cytosol | 2.7.4.14 | URA6 [YKL024C] | -
nucleoside diphosphate kinase ATPGDP | ATP + GDP ⇌ ADP + GTP | cytosol | 2.7.4.6 | YNK1 [YKL067W] | -
nucleoside diphosphate kinase ATPUDP | ATP + UDP ⇌ ADP + UTP | cytosol | 2.7.4.6 | YNK1 [YKL067W] | -
ribonucleoside triphosphate reductase UTP | Reduced thioredoxin + UTP → dUTP + H2O + Oxidized thioredoxin | cytosol | 1.17.4.2 | TRX1 [YLR043C] or TRX2 [YGR209C] | -
UTP diphosphohydrolase | 2 H2O + UTP → 2 H + 2 Phosphate + UMP | cytosol | 3.6.1.5 | YND1 [YER005W] | -
5 nucleotidase dUMP | dUMP + H2O → Deoxyuridine + Phosphate | cytosol | 3.1.3.5 | - | -
5 nucleotidase dCMP | dCMP + H2O → Deoxycytidine + Phosphate | cytosol | 3.1.3.5 | - | -
deoxycytidine deaminase | Deoxycytidine + H + H2O → Deoxyuridine + Ammonium | cytosol | 3.5.4.14 | CDD1 [YLR245C] | -
5 nucleotidase CMP | CMP + H2O → Cytidine + Phosphate | cytosol | 3.1.3.5 | SDT1 [YGL224C] | -
cytidine kinase GTP | Cytidine + GTP → CMP + GDP + H | cytosol | 2.7.1.213, 2.7.1.48 | URK1 [YNR012W] | -
5 nucleotidase dTMP | dTMP + H2O → Phosphate + Thymidine | cytosol | 3.1.3.5 | - | -
5 nucleotidase dAMP | dAMP + H2O → Deoxyadenosine + Phosphate | cytosol | 3.1.3.5 | - | -
Deoxyadenosine deaminase | Deoxyadenosine + H + H2O → Deoxyinosine + Ammonium | cytosol | 3.5.4.4 | AAH1 [YNL141W] | -
5 nucleotidase AMP | AMP + H2O → Adenosine + Phosphate | cytosol | 3.1.3.5 | - | -
Adenosine deaminase | Adenosine + H + H2O → Inosine + Ammonium | cytosol | 3.5.4.4 | AAH1 [YNL141W] | -
adenosine kinase | Adenosine + ATP → ADP + AMP + H | cytosol | 2.7.1.20 | ADO1 [YJR105W] | -
adenosine hydrolase | Adenosine + H2O → Adenine + D Ribose | cytosol | 3.2.2.8 | URH1 [YDR400W] | -
nucleoside triphosphatase GTP | GTP + H2O → GDP + H + Phosphate | cytosol | 3.6.1.15 | - | -
ribonucleoside diphosphate reductase ADP | ADP + Reduced thioredoxin → dADP + H2O + Oxidized thioredoxin | cytosol | 1.17.4.1 | ((RNR3 [YIL066C] and RNR2 [YJL026W]) and TRX1 [YLR043C]) or ((RNR3 [YIL066C] and RNR2 [YJL026W]) and TRX2 [YGR209C]) or ((RNR1 [YER070W] and RNR2 [YJL026W]) and TRX1 [YLR043C]) or ((RNR1 [YER070W] and RNR2 [YJL026W]) and TRX2 [YGR209C]) | -
ribonucleoside diphosphate reductase nuclear | ADP + Reduced thioredoxin → dADP + H2O + Oxidized thioredoxin | nucleus | 1.17.4.1 | ((RNR4 [YGR180C] and RNR3 [YIL066C]) and TRX1 [YLR043C]) or ((RNR4 [YGR180C] and RNR3 [YIL066C]) and TRX2 [YGR209C]) or ((RNR1 [YER070W] and RNR4 [YGR180C]) and TRX1 [YLR043C]) or ((RNR1 [YER070W] and RNR4 [YGR180C]) and TRX2 [YGR209C]) | -
ribonucleoside diphosphate reductase GDP | GDP + Reduced thioredoxin → dGDP + H2O + Oxidized thioredoxin | cytosol | 1.17.4.1 | ((RNR1 [YER070W] and RNR2 [YJL026W]) and TRX1 [YLR043C]) or ((RNR1 [YER070W] and RNR2 [YJL026W]) and TRX2 [YGR209C]) | -
nucleoside diphosphatase dGDP | dGDP + H2O → dGMP + H + Phosphate | cytosol | 3.6.1.6 | - | -
5 nucleotidase dGMP | dGMP + H2O → Deoxyguanosine + Phosphate | cytosol | 3.1.3.5 | - | -
nucleoside diphosphate kinase ATPdGDP | ATP + dGDP ⇌ ADP + dGTP | cytosol | 2.7.4.6 | YNK1 [YKL067W] | -
nucleoside triphosphatase dGTP | dGTP + H2O → dGDP + H + Phosphate | cytosol | 3.6.1.15 | - | -
ribonucleoside diphosphate reductase GDP nuclear | GDP + Reduced thioredoxin → dGDP + H2O + Oxidized thioredoxin | nucleus | 1.17.4.1 | ((RNR1 [YER070W] and RNR4 [YGR180C]) and TRX1 [YLR043C]) or ((RNR1 [YER070W] and RNR4 [YGR180C]) and TRX2 [YGR209C]) | -
ribonucleoside diphosphate reductase CDP nuclear | CDP + Reduced thioredoxin → dCDP + H2O + Oxidized thioredoxin | nucleus | 1.17.4.1 | ((RNR1 [YER070W] and RNR4 [YGR180C]) and TRX1 [YLR043C]) or ((RNR1 [YER070W] and RNR4 [YGR180C]) and TRX2 [YGR209C]) | -
ribonucleoside diphosphate reductase UDP | Reduced thioredoxin + UDP → dUDP + H2O + Oxidized thioredoxin | cytosol | 1.17.4.1 | ((RNR1 [YER070W] and RNR2 [YJL026W]) and TRX1 [YLR043C]) or ((RNR1 [YER070W] and RNR2 [YJL026W]) and TRX2 [YGR209C]) | -
uridylate kinase dUMP | ATP + dUMP ⇌ ADP + dUDP | cytosol | 2.7.4.13, 2.7.4.4, 2.7.4.9 | URA6 [YKL024C] | -
ribonucleoside diphosphate reductase UDP nuclear | Reduced thioredoxin + UDP → dUDP + H2O + Oxidized thioredoxin | nucleus | 1.17.4.1 | ((RNR1 [YER070W] and RNR4 [YGR180C]) and TRX1 [YLR043C]) or ((RNR1 [YER070W] and RNR4 [YGR180C]) and TRX2 [YGR209C]) | -
uridylate kinase dUMP nuclear | ATP + dUMP ⇌ ADP + dUDP | nucleus | 2.7.4.13, 2.7.4.4, 2.7.4.9 | URA6 [YKL024C] | -
ribonucleoside triphosphate reductase ATP | ATP + Reduced thioredoxin → dATP + H2O + Oxidized thioredoxin | cytosol | 1.17.4.2 | TRX1 [YLR043C] or TRX2 [YGR209C] | -
ribonucleoside triphosphate reductase GTP | GTP + Reduced thioredoxin → dGTP + H2O + Oxidized thioredoxin | cytosol | 1.17.4.2 | TRX1 [YLR043C] or TRX2 [YGR209C] | -
UMP kinase nuclear | ATP + UMP ⇌ ADP + UDP | nucleus | 2.7.4.14, 2.7.4.22, 2.7.4.4 | URA6 [YKL024C] | -
adentylate kinase ITP | AMP + ITP ⇌ ADP + IDP | cytosol | - | ADK1 [YDR226W] | -
nucleoside diphosphate kinase ATPIDP | ATP + IDP ⇌ ADP + ITP | cytosol | 2.7.4.6 | YNK1 [YKL067W] | -

Genes: AAH1, ADK1, ADK2, ADO1, URH1, APT1, APT2, AMD1, YBR284W, YJL070C, YND1, URK1, DCD1, CDD1, CDC8, GUD1, HPT1, GDA1, YNK1, ISN1, SDT1, PNP1, RNR3, RNR2, TRX1, TRX2, RNR1, RNR4, URA6, XPT1